Tricarboxylic acid cycle in Corynebacterium glutamicum (strain R)

Class: Carbohydrate metabolism

Sub-pathway: oxaloacetate from (S)-malate (quinone route)
Step 1 of 1: Probable malate:quinone oxidoreductase, gene mqo (cgR_1830), UniProt A4QF08, EC 1.1.5.4
  (S)-malate + a quinone = a quinol + oxaloacetate [RHEA:46012]
  Cofactors: FAD
  Evidence for the pathway: by sequence model
